RHEA:22232: Botryococcus squalene synthase

Enzyme classification: EC 1.3.1.96, Botryococcus squalene synthase
Equation: presqualene diphosphate + NADPH + H(+) = squalene + diphosphate + NADP(+)
Left side:
- presqualene diphosphate [presqualene diphosphate(3−)]: CHEBI:57310; formula C30H49O7P2, charge -3; SMILES CC(C)=CCC/C(C)=C/CC/C(C)=C/[C@H]1[C@H](COP(=O)([O-])OP(=O)([O-])[O-])[C@@]1(C)CC/C=C(\C)CCC=C(C)C
- NADPH [NADPH(4−)]: CHEBI:57783; formula C21H26N7O17P3, charge -4; SMILES NC(=O)C1=CN([C@@H]2O[C@H](COP(=O)([O-])OP(=O)([O-])OC[C@H]3O[C@@H](n4cnc5c(N)ncnc54)[C@H](OP(=O)([O-])[O-])[C@@H]3O)[C@@H](O)[C@H]2O)C=CC1
- H(+) [hydron]: CHEBI:15378; formula H, charge 1; SMILES [H+]
Right side:
- squalene: CHEBI:15440; formula C30H50, charge 0; SMILES CC(C)=CCC/C(C)=C/CC/C(C)=C/CC/C=C(\C)CC/C=C(\C)CCC=C(C)C
- diphosphate [diphosphate(3−)]: CHEBI:33019; formula HO7P2, charge -3; SMILES O=P([O-])([O-])OP(=O)([O-])O
- NADP(+) [NADP(3−)]: CHEBI:58349; formula C21H25N7O17P3, charge -3; SMILES NC(=O)c1ccc[n+]([C@@H]2O[C@H](COP(=O)([O-])OP(=O)([O-])OC[C@H]3O[C@@H](n4cnc5c(N)ncnc54)[C@H](OP(=O)([O-])[O-])[C@@H]3O)[C@@H](O)[C@H]2O)c1
Reaction SMILES (left to right): CC(C)=CCC/C(C)=C/CC/C(C)=C/[C@H]1[C@H](COP(=O)([O-])OP(=O)([O-])[O-])[C@@]1(C)CC/C=C(\C)CCC=C(C)C.NC(=O)C1=CN([C@@H]2O[C@H](COP(=O)([O-])OP(=O)([O-])OC[C@H]3O[C@@H](N4C=NC5=C4N=CN=C5N)[C@H](OP(=O)([O-])[O-])[C@@H]3O)[C@@H](O)[C@H]2O)C=CC1.[H+]>>CC(C)=CCC/C(C)=C/CC/C(C)=C/CC/C=C(\C)CC/C=C(\C)CCC=C(C)C.O=P([O-])([O-])OP(=O)([O-])O.NC(=O)C1=CC=C[N+]([C@@H]2O[C@H](COP(=O)([O-])OP(=O)([O-])OC[C@H]3O[C@@H](N4C=NC5=C4N=CN=C5N)[C@H](OP(=O)([O-])[O-])[C@@H]3O)[C@@H](O)[C@H]2O)=C1
Status: approved, chemically balanced.
Cross-references: Reactome R-HSA-191402.3; MetaCyc RXN-13724; KEGG R02872
Comment: RHEA:22232 part of RHEA:32295

Enzymes curated in Swiss-Prot (6 proteins, 6 organisms):
- Botryococcus braunii (Green alga): SSL-2, Botryococcus squalene synthase (G0Y287; experimental; PMID:21746901)
- Homo sapiens (Human): FDFT1, Squalene synthase (P37268; physiological direction left-to-right; experimental; PMID:10896663, PMID:24531458)
- Rattus norvegicus (Rat): Fdft1, Squalene synthase (Q02769; physiological direction left-to-right; experimental; PMID:9575210)
- Bos taurus (Bovine): FDFT1, Squalene synthase (Q32KR6; physiological direction left-to-right; by similarity)
- Mus musculus (Mouse): Fdft1, Squalene synthase (P53798; physiological direction left-to-right; by similarity)
- Pongo abelii (Sumatran orangutan) (Pongo pygmaeus abelii): FDFT1, Squalene synthase (Q5R6U3; physiological direction left-to-right; by similarity)

Literature: PMID:12137537, PMID:24531458, PMID:10677224, PMID:21746901, PMID:10896663, PMID:11111077
